1,2-Daicylglycerol (Saureus) (cpd16060) in ModelSEED biochemistry

BiGG 12dgr_SA

Formed in:
- H2O + 0.02 phosphatidate (Saureus) <=> Phosphate + 0.02 1,2-Daicylglycerol (Saureus) (rxn10871)
Consumed in:
- ATP + 0.02 1,2-Daicylglycerol (Saureus) <=> ADP + H+ + 0.02 phosphatidate (Saureus) (rxn10858)
- 50 UDP-glucose + 1,2-Daicylglycerol (Saureus) <=> 50 UDP + Glcbeta1->3acyl2Gro (rxn10893)